DNA Binding;TF Gene Candidate;Transcription Regulatory Activity: heterochromatin interaction/binding
Organism: Homo sapiens
Source: Lambert2018, tfcat annot

Members (4):
CDC6, HLTF, PBRM1, SMARCA1